Enzyme class EC 1.4.7.-: Oxidoreductases > Acting on the CH-NH2 group of donors > With an iron-sulfur protein as acceptor

Members:

- EC 1.4.7.1: glutamate synthase (ferredoxin). 2 oxidized [2Fe-2S]-[ferredoxin] + 2 L-glutamate = L-glutamine + 2 reduced [2Fe-2S]-[ferredoxin] + 2-oxoglutarate + 2 H(+)
